ITM2C: innate immunity interactions
Curated in InnateDB. Organism: Homo sapiens.

- EGR1 interacts with ITM2C (physical association; ITM2C dna). chromatin immunoprecipitation assay, prostate cancer cell line, PMID 19032775
- ITM2C interacts with POLR2F (transcriptional regulation; ITM2C dna). chromatin immunoprecipitation assay, lymphocyte, Burkitt lymphoma cell line, PMID 23994473